perfluoro-n-nonanoic acid (part 2 of 3)
Gadus morhua, Comparative Toxicogenomics Database, MeSH C101816

- [perfluorooctane sulfonic acid co-treated with perfluorooctanoic acid co-treated with perfluoro-n-nonanoic acid] results in increased expression of FKBP5 mRNA (PMID 33138996)
- [perfluorooctane sulfonic acid co-treated with perfluorooctanoic acid co-treated with perfluoro-n-nonanoic acid] results in decreased expression of FKRP mRNA (PMID 33138996)
- [perfluorooctane sulfonic acid co-treated with perfluorooctanoic acid co-treated with perfluoro-n-nonanoic acid] results in increased expression of FNDC1 mRNA (PMID 33138996)
- [perfluorooctane sulfonic acid co-treated with perfluorooctanoic acid co-treated with perfluoro-n-nonanoic acid] results in increased expression of FOSL1A mRNA (PMID 33138996)
- [perfluorooctane sulfonic acid co-treated with perfluorooctanoic acid co-treated with perfluoro-n-nonanoic acid] results in increased expression of FOSL2 mRNA (PMID 33138996)
- [perfluorooctane sulfonic acid co-treated with perfluorooctanoic acid co-treated with perfluoro-n-nonanoic acid] results in increased expression of FOXL2B mRNA (PMID 33138996)
- [perfluorooctane sulfonic acid co-treated with perfluorooctanoic acid co-treated with perfluoro-n-nonanoic acid] results in increased expression of FRMD4BB mRNA (PMID 33138996)
- [perfluorooctane sulfonic acid co-treated with perfluorooctanoic acid co-treated with perfluoro-n-nonanoic acid] results in increased expression of FRMD6 mRNA (PMID 33138996)
- [perfluorooctane sulfonic acid co-treated with perfluorooctanoic acid co-treated with perfluoro-n-nonanoic acid] results in increased expression of FSTL1B mRNA (PMID 33138996)
- [perfluorooctane sulfonic acid co-treated with perfluorooctanoic acid co-treated with perfluoro-n-nonanoic acid] results in increased expression of FSTL3 mRNA (PMID 33138996)
- [perfluorooctane sulfonic acid co-treated with perfluorooctanoic acid co-treated with perfluoro-n-nonanoic acid] results in increased expression of FSTL5 mRNA (PMID 33138996)
- [perfluorooctane sulfonic acid co-treated with perfluorooctanoic acid co-treated with perfluoro-n-nonanoic acid] results in decreased expression of FTCD mRNA (PMID 33138996)
- [perfluorooctane sulfonic acid co-treated with perfluorooctanoic acid co-treated with perfluoro-n-nonanoic acid] results in increased expression of GABBR1A mRNA (PMID 33138996)
- [perfluorooctane sulfonic acid co-treated with perfluorooctanoic acid co-treated with perfluoro-n-nonanoic acid] results in increased expression of GABRA4 mRNA (PMID 33138996)
- [perfluorooctane sulfonic acid co-treated with perfluorooctanoic acid co-treated with perfluoro-n-nonanoic acid] results in increased expression of GADD45AA mRNA (PMID 33138996)
- [perfluorooctane sulfonic acid co-treated with perfluorooctanoic acid co-treated with perfluoro-n-nonanoic acid] results in increased expression of GADD45AB mRNA (PMID 33138996)
- [perfluorooctane sulfonic acid co-treated with perfluorooctanoic acid co-treated with perfluoro-n-nonanoic acid] results in increased expression of GADD45GA mRNA (PMID 33138996)
- [perfluorooctane sulfonic acid co-treated with perfluorooctanoic acid co-treated with perfluoro-n-nonanoic acid] results in increased expression of GAS7 mRNA (PMID 33138996)
- [perfluorooctane sulfonic acid co-treated with perfluorooctanoic acid co-treated with perfluoro-n-nonanoic acid] results in increased expression of GATA6 mRNA (PMID 33138996)
- [perfluorooctane sulfonic acid co-treated with perfluorooctanoic acid co-treated with perfluoro-n-nonanoic acid] results in increased expression of GDPD5A mRNA (PMID 33138996)
- [perfluorooctane sulfonic acid co-treated with perfluorooctanoic acid co-treated with perfluoro-n-nonanoic acid] results in decreased expression of GGT1A mRNA (PMID 33138996)
- [perfluorooctane sulfonic acid co-treated with perfluorooctanoic acid co-treated with perfluoro-n-nonanoic acid] results in increased expression of GJB7 mRNA (PMID 33138996)
- [perfluorooctane sulfonic acid co-treated with perfluorooctanoic acid co-treated with perfluoro-n-nonanoic acid] results in increased expression of GNG2 mRNA (PMID 33138996)
- [perfluorooctane sulfonic acid co-treated with perfluorooctanoic acid co-treated with perfluoro-n-nonanoic acid] results in increased expression of GRAP2B mRNA (PMID 33138996)
- [perfluorooctane sulfonic acid co-treated with perfluorooctanoic acid co-treated with perfluoro-n-nonanoic acid] results in increased expression of GRB10B mRNA (PMID 33138996)
- [perfluorooctane sulfonic acid co-treated with perfluorooctanoic acid co-treated with perfluoro-n-nonanoic acid] results in increased expression of GRB14 mRNA (PMID 33138996)
- [perfluorooctane sulfonic acid co-treated with perfluorooctanoic acid co-treated with perfluoro-n-nonanoic acid] results in increased expression of GRM7 mRNA (PMID 33138996)
- [perfluorooctane sulfonic acid co-treated with perfluorooctanoic acid co-treated with perfluoro-n-nonanoic acid] results in increased expression of GSNA mRNA (PMID 33138996)
- [perfluorooctane sulfonic acid co-treated with perfluorooctanoic acid co-treated with perfluoro-n-nonanoic acid] results in increased expression of H1F0 mRNA (PMID 33138996)
- [perfluorooctane sulfonic acid co-treated with perfluorooctanoic acid co-treated with perfluoro-n-nonanoic acid] results in increased expression of HAS2 mRNA (PMID 33138996)
- [perfluorooctane sulfonic acid co-treated with perfluorooctanoic acid co-treated with perfluoro-n-nonanoic acid] results in increased expression of HBAE1.3 mRNA (PMID 33138996)
- [perfluorooctane sulfonic acid co-treated with perfluorooctanoic acid co-treated with perfluoro-n-nonanoic acid] results in increased expression of HBBE2 mRNA (PMID 33138996)
- [perfluorooctane sulfonic acid co-treated with perfluorooctanoic acid co-treated with perfluoro-n-nonanoic acid] results in increased expression of HEY1 mRNA (PMID 33138996)
- [perfluorooctane sulfonic acid co-treated with perfluorooctanoic acid co-treated with perfluoro-n-nonanoic acid] results in increased expression of HIVEP2A mRNA (PMID 33138996)
- [perfluorooctane sulfonic acid co-treated with perfluorooctanoic acid co-treated with perfluoro-n-nonanoic acid] results in increased expression of HORMAD1 mRNA (PMID 33138996)
- [perfluorooctane sulfonic acid co-treated with perfluorooctanoic acid co-treated with perfluoro-n-nonanoic acid] results in increased expression of HSP90AA1.1 mRNA (PMID 33138996)
- [perfluorooctane sulfonic acid co-treated with perfluorooctanoic acid co-treated with perfluoro-n-nonanoic acid] results in increased expression of HSP90AA1.2 mRNA (PMID 33138996)
- [perfluorooctane sulfonic acid co-treated with perfluorooctanoic acid co-treated with perfluoro-n-nonanoic acid] results in increased expression of HSPA2 mRNA (PMID 33138996)
- [perfluorooctane sulfonic acid co-treated with perfluorooctanoic acid co-treated with perfluoro-n-nonanoic acid] results in increased expression of HSPB1 mRNA (PMID 33138996)
- [perfluorooctane sulfonic acid co-treated with perfluorooctanoic acid co-treated with perfluoro-n-nonanoic acid] results in increased expression of HSPB7 mRNA (PMID 33138996)
- [perfluorooctane sulfonic acid co-treated with perfluorooctanoic acid co-treated with perfluoro-n-nonanoic acid] results in increased expression of HSPB8 mRNA (PMID 33138996)
- [perfluorooctane sulfonic acid co-treated with perfluorooctanoic acid co-treated with perfluoro-n-nonanoic acid] results in increased expression of HTRA1B mRNA (PMID 33138996)
- [perfluorooctane sulfonic acid co-treated with perfluorooctanoic acid co-treated with perfluoro-n-nonanoic acid] results in increased expression of HTRA3 mRNA (PMID 33138996)
- [perfluorooctane sulfonic acid co-treated with perfluorooctanoic acid co-treated with perfluoro-n-nonanoic acid] results in increased expression of IFI35 mRNA (PMID 33138996)
- [perfluorooctane sulfonic acid co-treated with perfluorooctanoic acid co-treated with perfluoro-n-nonanoic acid] results in decreased expression of IGF1RA mRNA (PMID 33138996)
- [perfluorooctane sulfonic acid co-treated with perfluorooctanoic acid co-treated with perfluoro-n-nonanoic acid] results in increased expression of IGFBP1A mRNA (PMID 33138996)
- [perfluorooctane sulfonic acid co-treated with perfluorooctanoic acid co-treated with perfluoro-n-nonanoic acid] results in increased expression of IGFBP3 mRNA (PMID 33138996)
- [perfluorooctane sulfonic acid co-treated with perfluorooctanoic acid co-treated with perfluoro-n-nonanoic acid] results in increased expression of IGFBP5A mRNA (PMID 33138996)
- [perfluorooctane sulfonic acid co-treated with perfluorooctanoic acid co-treated with perfluoro-n-nonanoic acid] results in increased expression of IGFLR1 mRNA (PMID 33138996)
- [perfluorooctane sulfonic acid co-treated with perfluorooctanoic acid co-treated with perfluoro-n-nonanoic acid] results in increased expression of IKBKB mRNA (PMID 33138996)
- [perfluorooctane sulfonic acid co-treated with perfluorooctanoic acid co-treated with perfluoro-n-nonanoic acid] results in decreased expression of IL17RD mRNA (PMID 33138996)
- [perfluorooctane sulfonic acid co-treated with perfluorooctanoic acid co-treated with perfluoro-n-nonanoic acid] results in increased expression of INAB mRNA (PMID 33138996)
- [perfluorooctane sulfonic acid co-treated with perfluorooctanoic acid co-treated with perfluoro-n-nonanoic acid] results in decreased expression of INTS2 mRNA (PMID 33138996)
- [perfluorooctane sulfonic acid co-treated with perfluorooctanoic acid co-treated with perfluoro-n-nonanoic acid] results in increased expression of IRF7 mRNA (PMID 33138996)
- [perfluorooctane sulfonic acid co-treated with perfluorooctanoic acid co-treated with perfluoro-n-nonanoic acid] results in increased expression of IRF9 mRNA (PMID 33138996)
- [perfluorooctane sulfonic acid co-treated with perfluorooctanoic acid co-treated with perfluoro-n-nonanoic acid] results in increased expression of ISYNA1 mRNA (PMID 33138996)
- [perfluorooctane sulfonic acid co-treated with perfluorooctanoic acid co-treated with perfluoro-n-nonanoic acid] results in increased expression of ITGB1A mRNA (PMID 33138996)
- [perfluorooctane sulfonic acid co-treated with perfluorooctanoic acid co-treated with perfluoro-n-nonanoic acid] results in increased expression of ITPKA mRNA (PMID 33138996)
- [perfluorooctane sulfonic acid co-treated with perfluorooctanoic acid co-treated with perfluoro-n-nonanoic acid] results in increased expression of JUND mRNA (PMID 33138996)
- [perfluorooctane sulfonic acid co-treated with perfluorooctanoic acid co-treated with perfluoro-n-nonanoic acid] results in decreased expression of KANK1 mRNA (PMID 33138996)
- [perfluorooctane sulfonic acid co-treated with perfluorooctanoic acid co-treated with perfluoro-n-nonanoic acid] results in increased expression of KANK2 mRNA (PMID 33138996)
- [perfluorooctane sulfonic acid co-treated with perfluorooctanoic acid co-treated with perfluoro-n-nonanoic acid] results in increased expression of KCNJ3A mRNA (PMID 33138996)
- [perfluorooctane sulfonic acid co-treated with perfluorooctanoic acid co-treated with perfluoro-n-nonanoic acid] results in increased expression of KCNJ9 mRNA (PMID 33138996)
- [perfluorooctane sulfonic acid co-treated with perfluorooctanoic acid co-treated with perfluoro-n-nonanoic acid] results in increased expression of KCNN4 mRNA (PMID 33138996)
- [perfluorooctane sulfonic acid co-treated with perfluorooctanoic acid co-treated with perfluoro-n-nonanoic acid] results in decreased expression of KDM6A mRNA (PMID 33138996)
- [perfluorooctane sulfonic acid co-treated with perfluorooctanoic acid co-treated with perfluoro-n-nonanoic acid] results in decreased expression of KIF4 mRNA (PMID 33138996)
- [perfluorooctane sulfonic acid co-treated with perfluorooctanoic acid co-treated with perfluoro-n-nonanoic acid] results in increased expression of KLF11B mRNA (PMID 33138996)
- [perfluorooctane sulfonic acid co-treated with perfluorooctanoic acid co-treated with perfluoro-n-nonanoic acid] results in increased expression of KLF12B mRNA (PMID 33138996)
- [perfluorooctane sulfonic acid co-treated with perfluorooctanoic acid co-treated with perfluoro-n-nonanoic acid] results in increased expression of KLF2B mRNA (PMID 33138996)
- [perfluorooctane sulfonic acid co-treated with perfluorooctanoic acid co-treated with perfluoro-n-nonanoic acid] results in increased expression of KLF6A mRNA (PMID 33138996)
- [perfluorooctane sulfonic acid co-treated with perfluorooctanoic acid co-treated with perfluoro-n-nonanoic acid] results in decreased expression of KMT2D mRNA (PMID 33138996)
- [perfluorooctane sulfonic acid co-treated with perfluorooctanoic acid co-treated with perfluoro-n-nonanoic acid] results in decreased expression of KNTC1 mRNA (PMID 33138996)
- [perfluorooctane sulfonic acid co-treated with perfluorooctanoic acid co-treated with perfluoro-n-nonanoic acid] results in increased expression of LCAT mRNA (PMID 33138996)
- [perfluorooctane sulfonic acid co-treated with perfluorooctanoic acid co-treated with perfluoro-n-nonanoic acid] results in increased expression of LCK mRNA (PMID 33138996)
- [perfluorooctane sulfonic acid co-treated with perfluorooctanoic acid co-treated with perfluoro-n-nonanoic acid] results in increased expression of LCP1 mRNA (PMID 33138996)
- [perfluorooctane sulfonic acid co-treated with perfluorooctanoic acid co-treated with perfluoro-n-nonanoic acid] results in increased expression of LEF1 mRNA (PMID 33138996)
- [perfluorooctane sulfonic acid co-treated with perfluorooctanoic acid co-treated with perfluoro-n-nonanoic acid] results in increased expression of LGMN mRNA (PMID 33138996)
- [perfluorooctane sulfonic acid co-treated with perfluorooctanoic acid co-treated with perfluoro-n-nonanoic acid] results in increased expression of LHFPL6 mRNA (PMID 33138996)
- [perfluorooctane sulfonic acid co-treated with perfluorooctanoic acid co-treated with perfluoro-n-nonanoic acid] results in increased expression of LHX9 mRNA (PMID 33138996)
- [perfluorooctane sulfonic acid co-treated with perfluorooctanoic acid co-treated with perfluoro-n-nonanoic acid] results in increased expression of LIN7A mRNA (PMID 33138996)
- [perfluorooctane sulfonic acid co-treated with perfluorooctanoic acid co-treated with perfluoro-n-nonanoic acid] results in increased expression of LMNA mRNA (PMID 33138996)
- [perfluorooctane sulfonic acid co-treated with perfluorooctanoic acid co-treated with perfluoro-n-nonanoic acid] results in increased expression of LPAR3 mRNA (PMID 33138996)
- [perfluorooctane sulfonic acid co-treated with perfluorooctanoic acid co-treated with perfluoro-n-nonanoic acid] results in decreased expression of LRIT3A mRNA (PMID 33138996)
- [perfluorooctane sulfonic acid co-treated with perfluorooctanoic acid co-treated with perfluoro-n-nonanoic acid] results in increased expression of LTAP1 mRNA (PMID 33138996)
- [perfluorooctane sulfonic acid co-treated with perfluorooctanoic acid co-treated with perfluoro-n-nonanoic acid] results in increased expression of LTBP1 mRNA (PMID 33138996)
- [perfluorooctane sulfonic acid co-treated with perfluorooctanoic acid co-treated with perfluoro-n-nonanoic acid] results in increased expression of LTC4S mRNA (PMID 33138996)
- [perfluorooctane sulfonic acid co-treated with perfluorooctanoic acid co-treated with perfluoro-n-nonanoic acid] results in increased expression of M1AP mRNA (PMID 33138996)
- [perfluorooctane sulfonic acid co-treated with perfluorooctanoic acid co-treated with perfluoro-n-nonanoic acid] results in increased expression of MAATS1 mRNA (PMID 33138996)
- [perfluorooctane sulfonic acid co-treated with perfluorooctanoic acid co-treated with perfluoro-n-nonanoic acid] results in increased expression of MAMDC2 mRNA (PMID 33138996)
- [perfluorooctane sulfonic acid co-treated with perfluorooctanoic acid co-treated with perfluoro-n-nonanoic acid] results in decreased expression of MAML1 mRNA (PMID 33138996)
- [perfluorooctane sulfonic acid co-treated with perfluorooctanoic acid co-treated with perfluoro-n-nonanoic acid] results in increased expression of MAPK11 mRNA (PMID 33138996)
- [perfluorooctane sulfonic acid co-treated with perfluorooctanoic acid co-treated with perfluoro-n-nonanoic acid] results in increased expression of MAPK4 mRNA (PMID 33138996)
- [perfluorooctane sulfonic acid co-treated with perfluorooctanoic acid co-treated with perfluoro-n-nonanoic acid] results in increased expression of MAPKAPK3 mRNA (PMID 33138996)
- [perfluorooctane sulfonic acid co-treated with perfluorooctanoic acid co-treated with perfluoro-n-nonanoic acid] results in increased expression of MAPRE2 mRNA (PMID 33138996)
- [perfluorooctane sulfonic acid co-treated with perfluorooctanoic acid co-treated with perfluoro-n-nonanoic acid] results in increased expression of MBNL1 mRNA (PMID 33138996)
- [perfluorooctane sulfonic acid co-treated with perfluorooctanoic acid co-treated with perfluoro-n-nonanoic acid] results in increased expression of MCAMA mRNA (PMID 33138996)
- [perfluorooctane sulfonic acid co-treated with perfluorooctanoic acid co-treated with perfluoro-n-nonanoic acid] results in increased expression of MCTP2B mRNA (PMID 33138996)
- [perfluorooctane sulfonic acid co-treated with perfluorooctanoic acid co-treated with perfluoro-n-nonanoic acid] results in increased expression of MDKA mRNA (PMID 33138996)
- [perfluorooctane sulfonic acid co-treated with perfluorooctanoic acid co-treated with perfluoro-n-nonanoic acid] results in decreased expression of MECOM mRNA (PMID 33138996)
- [perfluorooctane sulfonic acid co-treated with perfluorooctanoic acid co-treated with perfluoro-n-nonanoic acid] results in increased expression of MED13A mRNA (PMID 33138996)
- [perfluorooctane sulfonic acid co-treated with perfluorooctanoic acid co-treated with perfluoro-n-nonanoic acid] results in decreased expression of MED13B mRNA (PMID 33138996)
- [perfluorooctane sulfonic acid co-treated with perfluorooctanoic acid co-treated with perfluoro-n-nonanoic acid] results in increased expression of MERTKA mRNA (PMID 33138996)
- [perfluorooctane sulfonic acid co-treated with perfluorooctanoic acid co-treated with perfluoro-n-nonanoic acid] results in increased expression of MID2 mRNA (PMID 33138996)
- [perfluorooctane sulfonic acid co-treated with perfluorooctanoic acid co-treated with perfluoro-n-nonanoic acid] results in increased expression of MLLT6 mRNA (PMID 33138996)
- [perfluorooctane sulfonic acid co-treated with perfluorooctanoic acid co-treated with perfluoro-n-nonanoic acid] results in increased expression of MMP2 mRNA (PMID 33138996)
- [perfluorooctane sulfonic acid co-treated with perfluorooctanoic acid co-treated with perfluoro-n-nonanoic acid] results in increased expression of MPDZ mRNA (PMID 33138996)
- [perfluorooctane sulfonic acid co-treated with perfluorooctanoic acid co-treated with perfluoro-n-nonanoic acid] results in increased expression of MPEG1.2 mRNA (PMID 33138996)
- [perfluorooctane sulfonic acid co-treated with perfluorooctanoic acid co-treated with perfluoro-n-nonanoic acid] results in increased expression of MPZL2 mRNA (PMID 33138996)
- [perfluorooctane sulfonic acid co-treated with perfluorooctanoic acid co-treated with perfluoro-n-nonanoic acid] results in increased expression of MRC1B mRNA (PMID 33138996)
- [perfluorooctane sulfonic acid co-treated with perfluorooctanoic acid co-treated with perfluoro-n-nonanoic acid] results in increased expression of MSN mRNA (PMID 33138996)
- [perfluorooctane sulfonic acid co-treated with perfluorooctanoic acid co-treated with perfluoro-n-nonanoic acid] results in increased expression of MST1 mRNA (PMID 33138996)
- [perfluorooctane sulfonic acid co-treated with perfluorooctanoic acid co-treated with perfluoro-n-nonanoic acid] results in decreased expression of MYH9A mRNA (PMID 33138996)
- [perfluorooctane sulfonic acid co-treated with perfluorooctanoic acid co-treated with perfluoro-n-nonanoic acid] results in increased expression of MYL9A mRNA (PMID 33138996)
- [perfluorooctane sulfonic acid co-treated with perfluorooctanoic acid co-treated with perfluoro-n-nonanoic acid] results in increased expression of MYO1F mRNA (PMID 33138996)
- [perfluorooctane sulfonic acid co-treated with perfluorooctanoic acid co-treated with perfluoro-n-nonanoic acid] results in decreased expression of MYO9AA mRNA (PMID 33138996)
- [perfluorooctane sulfonic acid co-treated with perfluorooctanoic acid co-treated with perfluoro-n-nonanoic acid] results in increased expression of MYRF mRNA (PMID 33138996)
- [perfluorooctane sulfonic acid co-treated with perfluorooctanoic acid co-treated with perfluoro-n-nonanoic acid] results in increased expression of NACC2 mRNA (PMID 33138996)
- [perfluorooctane sulfonic acid co-treated with perfluorooctanoic acid co-treated with perfluoro-n-nonanoic acid] results in decreased expression of NBEAA mRNA (PMID 33138996)
- [perfluorooctane sulfonic acid co-treated with perfluorooctanoic acid co-treated with perfluoro-n-nonanoic acid] results in increased expression of NCCRP1 mRNA (PMID 33138996)
- [perfluorooctane sulfonic acid co-treated with perfluorooctanoic acid co-treated with perfluoro-n-nonanoic acid] results in increased expression of NDRG1A mRNA (PMID 33138996)
- [perfluorooctane sulfonic acid co-treated with perfluorooctanoic acid co-treated with perfluoro-n-nonanoic acid] results in increased expression of NEDD4A mRNA (PMID 33138996)
- [perfluorooctane sulfonic acid co-treated with perfluorooctanoic acid co-treated with perfluoro-n-nonanoic acid] results in increased expression of NEK7 mRNA (PMID 33138996)
- [perfluorooctane sulfonic acid co-treated with perfluorooctanoic acid co-treated with perfluoro-n-nonanoic acid] results in increased expression of NELL2A mRNA (PMID 33138996)
- [perfluorooctane sulfonic acid co-treated with perfluorooctanoic acid co-treated with perfluoro-n-nonanoic acid] results in increased expression of NHERF1A mRNA (PMID 33138996)
- [perfluorooctane sulfonic acid co-treated with perfluorooctanoic acid co-treated with perfluoro-n-nonanoic acid] results in increased expression of NIBAN2A mRNA (PMID 33138996)
- [perfluorooctane sulfonic acid co-treated with perfluorooctanoic acid co-treated with perfluoro-n-nonanoic acid] results in increased expression of NID1A mRNA (PMID 33138996)
- [perfluorooctane sulfonic acid co-treated with perfluorooctanoic acid co-treated with perfluoro-n-nonanoic acid] results in increased expression of NID2A mRNA (PMID 33138996)
- [perfluorooctane sulfonic acid co-treated with perfluorooctanoic acid co-treated with perfluoro-n-nonanoic acid] results in decreased expression of NIN mRNA (PMID 33138996)
- [perfluorooctane sulfonic acid co-treated with perfluorooctanoic acid co-treated with perfluoro-n-nonanoic acid] results in increased expression of NOG3 mRNA (PMID 33138996)
- [perfluorooctane sulfonic acid co-treated with perfluorooctanoic acid co-treated with perfluoro-n-nonanoic acid] results in increased expression of NPTNB mRNA (PMID 33138996)
- [perfluorooctane sulfonic acid co-treated with perfluorooctanoic acid co-treated with perfluoro-n-nonanoic acid] results in increased expression of NPTX1L mRNA (PMID 33138996)
- [perfluorooctane sulfonic acid co-treated with perfluorooctanoic acid co-treated with perfluoro-n-nonanoic acid] results in increased expression of NR0B2A mRNA (PMID 33138996)
- [perfluorooctane sulfonic acid co-treated with perfluorooctanoic acid co-treated with perfluoro-n-nonanoic acid] results in increased expression of NR2F1A mRNA (PMID 33138996)
- [perfluorooctane sulfonic acid co-treated with perfluorooctanoic acid co-treated with perfluoro-n-nonanoic acid] results in increased expression of NR5A1A mRNA (PMID 33138996)
- [perfluorooctane sulfonic acid co-treated with perfluorooctanoic acid co-treated with perfluoro-n-nonanoic acid] results in increased expression of NRIP1B mRNA (PMID 33138996)
- [perfluorooctane sulfonic acid co-treated with perfluorooctanoic acid co-treated with perfluoro-n-nonanoic acid] results in increased expression of NUAK1B mRNA (PMID 33138996)
- [perfluorooctane sulfonic acid co-treated with perfluorooctanoic acid co-treated with perfluoro-n-nonanoic acid] results in increased expression of ODC1 mRNA (PMID 33138996)
- [perfluorooctane sulfonic acid co-treated with perfluorooctanoic acid co-treated with perfluoro-n-nonanoic acid] results in increased expression of OGDHB mRNA (PMID 33138996)
- [perfluorooctane sulfonic acid co-treated with perfluorooctanoic acid co-treated with perfluoro-n-nonanoic acid] results in increased expression of OLFM1 mRNA (PMID 33138996)
- [perfluorooctane sulfonic acid co-treated with perfluorooctanoic acid co-treated with perfluoro-n-nonanoic acid] results in increased expression of P2RX1 mRNA (PMID 33138996)
- [perfluorooctane sulfonic acid co-treated with perfluorooctanoic acid co-treated with perfluoro-n-nonanoic acid] results in increased expression of P3H2 mRNA (PMID 33138996)
- [perfluorooctane sulfonic acid co-treated with perfluorooctanoic acid co-treated with perfluoro-n-nonanoic acid] results in increased expression of P3H4 mRNA (PMID 33138996)
- [perfluorooctane sulfonic acid co-treated with perfluorooctanoic acid co-treated with perfluoro-n-nonanoic acid] results in increased expression of P4HA1B mRNA (PMID 33138996)
- [perfluorooctane sulfonic acid co-treated with perfluorooctanoic acid co-treated with perfluoro-n-nonanoic acid] results in increased expression of P4HA2 mRNA (PMID 33138996)
- [perfluorooctane sulfonic acid co-treated with perfluorooctanoic acid co-treated with perfluoro-n-nonanoic acid] results in increased expression of PCDH10A mRNA (PMID 33138996)
- [perfluorooctane sulfonic acid co-treated with perfluorooctanoic acid co-treated with perfluoro-n-nonanoic acid] results in increased expression of PCDH7B mRNA (PMID 33138996)
- [perfluorooctane sulfonic acid co-treated with perfluorooctanoic acid co-treated with perfluoro-n-nonanoic acid] results in increased expression of PDE3A mRNA (PMID 33138996)
- [perfluorooctane sulfonic acid co-treated with perfluorooctanoic acid co-treated with perfluoro-n-nonanoic acid] results in increased expression of PDE4B mRNA (PMID 33138996)
- [perfluorooctane sulfonic acid co-treated with perfluorooctanoic acid co-treated with perfluoro-n-nonanoic acid] results in increased expression of PDGFD mRNA (PMID 33138996)
- [perfluorooctane sulfonic acid co-treated with perfluorooctanoic acid co-treated with perfluoro-n-nonanoic acid] results in decreased expression of PDZD8 mRNA (PMID 33138996)
- [perfluorooctane sulfonic acid co-treated with perfluorooctanoic acid co-treated with perfluoro-n-nonanoic acid] results in decreased expression of PER2 mRNA (PMID 33138996)
- [perfluorooctane sulfonic acid co-treated with perfluorooctanoic acid co-treated with perfluoro-n-nonanoic acid] results in decreased expression of PGAP1 mRNA (PMID 33138996)
- [perfluorooctane sulfonic acid co-treated with perfluorooctanoic acid co-treated with perfluoro-n-nonanoic acid] results in increased expression of PGM5 mRNA (PMID 33138996)
- [perfluorooctane sulfonic acid co-treated with perfluorooctanoic acid co-treated with perfluoro-n-nonanoic acid] results in increased expression of PGR mRNA (PMID 33138996)
